WP2816 (SBML model, repository egonw/xenobiotic-metabolism)

Publication: PMID 9314612

CYP metabolism of felbamate.
[Complex:ade89] Empty element is invalid


Species
- atropaldehyde: symbol species_0; initial 0; PubChem 10312
- 3-Hydroxy-2-phenylpropyl
carbamate: symbol species_1; initial 0
- 1.1.1.1: symbol species_2; initial 0; EC 1.1.1.1
- CYP2E1: symbol species_3; initial 0; Ensembl ENSG00000130649
- CYP2E1: symbol species_4; initial 0; Ensembl ENSG00000130649
- e0305: symbol species_5; initial 0
- Felbamate: symbol species_6; initial 0; HMDB HMDB0015084
- 3-carbamoyl-2-phenyl
propionaldehyde: symbol species_7; initial 0; PubChem 21350391
- CYP3A4: symbol species_8; initial 0; Ensembl ENSG00000160868
- 1.2.1.5: symbol species_9; initial 0; EC 1.2.1.5
- CYP3A4: symbol species_10; initial 0; Ensembl ENSG00000160868
- fff35: symbol species_11; initial 0
- 2-hydroxyfelbamate: symbol species_12; initial 0
- 3-carbamoyl-2-phenyl
propionic acid: symbol species_13; initial 0; PubChem 3025746
- p-hydroxyfelbamate: symbol species_14; initial 0

Reactions
1. id3f269cae (biochemical reaction): Felbamate => 3-Hydroxy-2-phenylpropyl
carbamate
   PMID 11823110
2. idfed6409 (biochemical reaction): 3-Hydroxy-2-phenylpropyl
carbamate => 3-carbamoyl-2-phenyl
propionaldehyde
   catalyst: 1.1.1.1
3. id7c8acb49 (biochemical reaction): 3-carbamoyl-2-phenyl
propionaldehyde => atropaldehyde
4. idbc4392ed (biochemical reaction): 3-carbamoyl-2-phenyl
propionaldehyde => 3-carbamoyl-2-phenyl
propionic acid
   catalyst: 1.2.1.5
5. idb9efe33e (biochemical reaction): Felbamate => 2-hydroxyfelbamate
   catalyst: fff35
6. ida2793a37 (biochemical reaction): Felbamate => p-hydroxyfelbamate
   catalyst: e0305